Ubiquitin carboxyl-terminal hydrolase 30 (gene USP30, UniProt Q70CQ3, HMDBP10131, locus 12q24.11); also called Deubiquitinating enzyme 30, Ub-specific protease 30, Ubiquitin thiolesterase 30, Ubiquitin-specific-processing protease 30

Organism: Homo sapiens
Type: enzyme
EC: 3.4.19.12
Location: Mitochondrion outer membrane
General function: Involved in ubiquitin thiolesterase activity
Specific function: May participate in the maintenance of mitochondrial morphology
Domains: UCH (PF00443)

Associated metabolites
Water

Gene Ontology
Function: ubiquitin thiolesterase activity; thiolester hydrolase activity; hydrolase activity; catalytic activity; hydrolase activity, acting on ester bonds
Process: ubiquitin-dependent protein catabolic process; modification-dependent protein catabolic process; modification-dependent macromolecule catabolic process; cellular macromolecule catabolic process; macromolecule catabolic process; catabolic process; metabolic process

References
PMID 14702039, PMID 15489334, PMID 14715245, PMID 18287522